MNXR137383: Threonine dehydrogenase

Reaction: NADH + 2 H(+) + acetate + glycine = L-threonine + NAD(+) + H2O
Mass and charge balanced.

The same reaction in each source database:
- ModelSEED rxn13143 (Threonine dehydrogenase; U46): H2O + NAD + L-Threonine = NADH + Acetate + Glycine + 2 H+
- VMH THRD2: Water + Nicotinamide adenine dinucleotide + L-threonine => 2 h + Nicotinamide adenine dinucleotide - reduced + Acetate + Glycine
